MNXR191487: reaction in the MetaNetX namespace

Reaction: (Z)-1-(glutathion-S-yl)-N-hydroxy-omega-(methylsulfanyl)octan-1-imine (MNXM10456) + H2O (WATER) = 1-(methylsulfanyl)-8-aci-nitrooctane (MNXM1105007) + glutathione (MNXM490899)
Mass and charge balanced.
Compounds:
- (Z)-1-(glutathion-S-yl)-N-hydroxy-omega-(methylsulfanyl)octan-1-imine (MNXM10456; metacycM:CPD-12402), C19H33N4O7S2, charge -1, SMILES CSCCCCCCC/C(=N/O)SC[C@H](NC(=O)CC[C@H]([NH3+])C(=O)[O-])C(=O)NCC(=O)[O-]
- H2O (WATER; mnx:WATER), H2O, charge 0, SMILES [H]O[H]
- 1-(methylsulfanyl)-8-aci-nitrooctane (MNXM1105007; metacycM:CPD-12401), C9H19NO2S, charge 0, SMILES CSCCCCCCC/C=[N+](\[O-])O
- glutathione (MNXM490899; chebi:57925), C10H16N3O6S, charge -1, SMILES [NH3+][C@@H](CCC(=O)N[C@@H](CS)C(=O)NCC(=O)[O-])C(=O)[O-]

The same reaction in each source database:
- MetaCyc RXN-11426: 1-(methylsulfanyl)-8-aci-nitrooctane + glutathione => (Z)-1-(glutathion-S-yl)-N-hydroxy-omega-(methylsulfanyl)octan-1-imine + H2O
